Pathway figure: EPAC regulation of cardiac EC coupling
Paper: EPAC regulation of cardiac EC coupling. Alan V Smrcka, et al. J Physiol. 2007 Nov 1;584(Pt 3):1029-1031. PMC2277006, F1a
Text mining of the figure suggests these Homo sapiens genes: PRKD3, PRKCA, PRKCZ, LRPAP1, PLCE1, PRKCQ, PRKCI, RYR2, RAPGEF3, PRKCH, PRKCG, PRKCB, CAMK2B, PRKCD, CACNA1C, PRKCE

Caption: Roles for the Epac–PLCɛ pathway in cardiac calcium release A, treatment of isolated cardiac myocytes with 10 μm 8-CPT activates Epac and PLCɛ, ultimately leading to CaMKII-dependent phosphorylation of RyR2 and either enhancement () or inhibition () of Ca2+-induced Ca2+ release (CICR). PKC activation of CaMKII is proposed to provide a link between the observed PLCɛ- and CaMKII-dependent effects. PLCɛ Rap guanine nucleotide exchange factors (GEF) activity is also shown to potentiate Rap activation and trigger additional downstream signalling pathways that may impact susceptibility to hypertrophy. B, Oestreich et al. provide evidence that activation of the Epac–Rap–PLCɛ pathway occurs in parallel with PKA activation under conditions of strong β-AR stimulation. Thus, during concerted PKA and Epac activation, RyR2 activity is shown to be influenced by both PKA and CaMKII phosphorylation and SR depletion prevented by PKA-dependent SERCA activation.
